# baricitinib
Type: synthetic organic, approved drug

Targets:
1. AP2 associated kinase 1 [AAK1] (inhibitor, inhibition; pKd 7.8; human; PMID 32113509)
2. BMP2 inducible kinase [BMP2K] (inhibitor, inhibition; pKd 7.4; human; PMID 32113509)
3. cyclin G associated kinase [GAK] (inhibitor, inhibition; pKd 6.9; human; PMID 32113509)
4. Janus kinase 1 [JAK1] (inhibitor, inhibition; pIC50 8.2; human; PMID 20363976)
5. Janus kinase 1 [JAK1] (inhibitor, inhibition; pIC50 8.4; human; PMID 24417533)
6. Janus kinase 2 [JAK2] (inhibitor, inhibition; pIC50 8.1; human; PMID 24417533)
7. Janus kinase 2 [JAK2] (inhibitor, inhibition; pIC50 8.2; human; PMID 20363976)
8. Janus kinase 3 [JAK3] (inhibitor, inhibition; pIC50 6.1; human; PMID 24417533)
9. tyrosine kinase 2 [TYK2] (inhibitor, inhibition; pIC50 7.2; human; PMID 24417533)